Pathway figure: Metal active ions possess the capacity to facilitate bone regeneration
Paper: Strategic incorporation of metal ions in bone regenerative scaffolds: multifunctional platforms for advancing osteogenesis. Yunnong Luo, et al. Regen Biomater. 2025;12(NA). PMC12317318, F1
Possible Homo sapiens genes, matched automatically to the figure's text: SRCAP, MSC, MGP

Caption: Metal active ions possess the capacity to facilitate bone regeneration. Magnesium enhances the osteogenic differentiation of stem cells via the Wnt, PI3K and MAPK signaling pathways. Strontium inhibits osteoclast activity and mitigates osteoporosis via the OPG/RANKL pathway. Zinc demonstrates antibacterial properties by promoting the generation of reactive oxygen species and interfering with transcriptional processes, while copper facilitates vascularized osteogenesis through HIF-α and ERK pathways. The incorporation of these metal ions into various bone tissue engineering materials markedly enhances their capacity for bone integration
